Oxygen (part 8 of 8)
KEGG compound C00007

Reactions:
  (7R)-7-Hydroxyluteothin + 2 Reduced ferredoxin + Oxygen + 2 H+ <=> Aureothin + 2 Oxidized ferredoxin + 2 H2O (R12326, EC 1.14.15.37)
  Squalene + 2 Ferrocytochrome b5 + Oxygen + 2 H+ <=> (S)-2,3-Epoxysqualene + 2 Ferricytochrome b5 + H2O (R12355, EC 1.14.19.-)
  Propanoyl-CoA + Oxygen <=> Propenoyl-CoA + Hydrogen peroxide (R12356, EC 1.3.3.6)
  3beta-Hydroxy-4,4-dimethylsteroid + NADH + H+ + Oxygen <=> 3beta-Hydroxy-4beta-hydroxymethyl-4alpha-methylsteroid + NAD+ + H2O (R12357, EC 1.14.13.246)
  3beta-Hydroxy-4beta-hydroxymethyl-4alpha-methylsteroid + NADH + H+ + Oxygen <=> 3beta-Hydroxy-4beta-formyl-4alpha-methylsteroid + NAD+ + 2 H2O (R12358, EC 1.14.13.246)
  3beta-Hydroxy-4beta-formyl-4alpha-methylsteroid + NADH + H+ + Oxygen <=> 3beta-Hydroxy-4alpha-methylsteroid-4beta-carboxylate + NAD+ + H2O (R12359, EC 1.14.13.246)
  3beta-Hydroxy-4,4-dimethylsteroid + 3 NADH + 3 H+ + 3 Oxygen <=> 3beta-Hydroxy-4alpha-methylsteroid-4beta-carboxylate + 3 NAD+ + 4 H2O (R12360, EC 1.14.13.246)
  beta-Amyrin + [Reduced NADPH---hemoprotein reductase] + Oxygen <=> 16alpha-Hydroxy-beta-amyrin + [Oxidized NADPH---hemoprotein reductase] + H2O (R12367, EC 1.14.14.171)
  24-Methylidenecycloartanol + 2 Ferrocytochrome b5 + Oxygen + 2 H+ <=> 4alpha-(Hydroxymethyl)-4beta,14alpha-dimethyl-9beta,19-cyclo-5alpha-ergost-24(24(1))-en-3beta-ol + 2 Ferricytochrome b5 + H2O (R12368, EC 1.14.18.10)
  4alpha-(Hydroxymethyl)-4beta,14alpha-dimethyl-9beta,19-cyclo-5alpha-ergost-24(24(1))-en-3beta-ol + 2 Ferrocytochrome b5 + Oxygen + 2 H+ <=> 4alpha-Formyl-4beta,14alpha-dimethyl-9beta,19-cyclo-5alpha-ergost-24(24(1))-en-3beta-ol + 2 Ferricytochrome b5 + 2 H2O (R12369, EC 1.14.18.10)
  4alpha-Formyl-4beta,14alpha-dimethyl-9beta,19-cyclo-5alpha-ergost-24(24(1))-en-3beta-ol + 2 Ferrocytochrome b5 + Oxygen + 2 H+ <=> 3beta-Hydroxy-4beta,14alpha-dimethyl-9beta,19-cyclo-5alpha-ergost-24(24(1))-en-4alpha-carboxylate + 2 Ferricytochrome b5 + H2O (R12370, EC 1.14.18.10)
  24-Methylenelophenol + 2 Ferrocytochrome b5 + Oxygen + 2 H+ <=> 4alpha-(Hydroxymethyl)ergosta-7,24(24(1))-dien-3beta-ol + 2 Ferricytochrome b5 + H2O (R12372, EC 1.14.18.11)
  4alpha-(Hydroxymethyl)ergosta-7,24(24(1))-dien-3beta-ol + 2 Ferrocytochrome b5 + Oxygen + 2 H+ <=> 4alpha-Formylergosta-7,24(24(1))-dien-3beta-ol + 2 Ferricytochrome b5 + 2 H2O (R12373, EC 1.14.18.11)
  4alpha-Formylergosta-7,24(24(1))-dien-3beta-ol + 2 Ferrocytochrome b5 + Oxygen + 2 H+ <=> 3beta-Hydroxyergosta-7,24(24(1))-dien-4alpha-carboxylate + 2 Ferricytochrome b5 + H2O (R12374, EC 1.14.18.11)
  24-Methylidenecycloartanol + 6 Ferrocytochrome b5 + 3 Oxygen + 6 H+ <=> 3beta-Hydroxy-4beta,14alpha-dimethyl-9beta,19-cyclo-5alpha-ergost-24(24(1))-en-4alpha-carboxylate + 6 Ferricytochrome b5 + 4 H2O (R12377, EC 1.14.18.10)
  24-Methylenelophenol + 6 Ferrocytochrome b5 + 3 Oxygen + 6 H+ <=> 3beta-Hydroxyergosta-7,24(24(1))-dien-4alpha-carboxylate + 6 Ferricytochrome b5 + 4 H2O (R12378, EC 1.14.18.11)
  24-Ethylidenelophenol + 6 Ferrocytochrome b5 + 3 Oxygen + 6 H+ <=> 4alpha-Carboxy-stigmasta-7,24(24(1))-dien-3beta-ol + 6 Ferricytochrome b5 + 4 H2O (R12379, EC 1.14.18.11)
  4alpha-Methylzymosterol + 6 Ferrocytochrome b5 + 3 Oxygen + 6 H+ <=> 4alpha-Carboxy-5alpha-cholesta-8,24-dien-3beta-ol + 6 Ferricytochrome b5 + 4 H2O (R12403, EC 1.14.18.9)
  L-Lysine + 2-Oxoglutarate + Oxygen + Cl- + H+ <=> 4-Chloro-L-lysine + Succinate + CO2 + H2O (R12407, EC 1.14.20.-)
  4-Chloro-L-lysine + Reduced acceptor + Oxygen <=> 2-Amino-4-chloro-4-pentenoic acid + Acceptor + Formaldehyde + Ammonia + H2O (R12408, EC 1.14.99.-)
  gamma-L-Glutamyl-L-propargylglycine + 2-Oxoglutarate + Oxygen <=> L-gamma-Glutamyl-(3R)-L-beta-ethynylserine + Succinate + CO2 (R12411, EC 1.14.11.-)
  Linoleoyl-[glycerolipid] + 2 Ferrocytochrome b5 + Oxygen + 2 H+ <=> alpha-Linolenoyl-[glycerolipid] + 2 Ferricytochrome b5 + 2 H2O (R12416, EC 1.14.19.25)
  Fumiquinazoline F + 3 [Reduced NADPH---hemoprotein reductase] + 2 Oxygen <=> Fumiquinazoline F-indoline-2',3'-diol + 3 [Oxidized NADPH---hemoprotein reductase] + 2 H2O (R12418, EC 1.14.14.-)
  Fumiquinazoline A + Oxygen <=> Fumiquinazoline C + Hydrogen peroxide (R12420, EC 1.5.3.-)
  Roquefortine C + 2 [Reduced NADPH---hemoprotein reductase] + 2 Oxygen <=> Glandicoline A + 2 [Oxidized NADPH---hemoprotein reductase] + 3 H2O (R12441, EC 1.14.14.-)
  Glandicoline A + [Reduced NADPH---hemoprotein reductase] + Oxygen <=> Glandicoline B + [Oxidized NADPH---hemoprotein reductase] + H2O (R12442, EC 1.14.14.-)
  Roquefortine C + [Reduced NADPH---hemoprotein reductase] + Oxygen <=> N1-Hydroxy-roquefortine C + [Oxidized NADPH---hemoprotein reductase] + H2O (R12444, EC 1.14.14.-)
  N1-Hydroxy-roquefortine C + [Reduced NADPH---hemoprotein reductase] + Oxygen <=> Roquefortine L + [Oxidized NADPH---hemoprotein reductase] + 2 H2O (R12445, EC 1.14.14.-)
  Roquefortine L + [Reduced NADPH---hemoprotein reductase] + Oxygen <=> Glandicoline B + [Oxidized NADPH---hemoprotein reductase] + H2O (R12446, EC 1.14.14.-)
  Roquefortine F + [Reduced NADPH---hemoprotein reductase] + Oxygen <=> Neoxaline + [Oxidized NADPH---hemoprotein reductase] + H2O (R12448, EC 1.14.14.-)
  Hydroxymethylphosphonate + Oxygen <=> Formate + Orthophosphate (R12451, EC 1.13.11.89)
  Methylphosphonate + 2-Oxoglutarate + Oxygen <=> Hydroxymethylphosphonate + Succinate + CO2 (R12452, EC 1.14.11.71)
  Protein N6,N6,N6-trimethyl-L-lysine + 2 2-Oxoglutarate + 2 Oxygen <=> Protein N6-methyl-L-lysine + 2 Succinate + 2 Formaldehyde + 2 CO2 (R12459, EC 1.14.11.66, 1.14.11.68)
  Protein N6,N6,N6-trimethyl-L-lysine + 2-Oxoglutarate + Oxygen <=> Protein N6,N6-dimethyl-L-lysine + Succinate + Formaldehyde + CO2 (R12460, EC 1.14.11.66, 1.14.11.67)
  Protein N6,N6,N6-trimethyl-L-lysine + 3 2-Oxoglutarate + 3 Oxygen <=> Protein lysine + 3 Succinate + 3 Formaldehyde + 3 CO2 (R12461, EC 1.14.11.67)
  Indole-3-acetate + 2-Oxoglutarate + Oxygen <=> 2-Oxoindole-3-acetate + Succinate + CO2 (R12501, EC 1.14.11.-)
  2 Oxygen + Ubiquinol <=> 2 Superoxide + Ubiquinone + 2 H+ (R12508, EC 1.10.3.17)
  7-Deoxycylindrospermopsin + 2-Oxoglutarate + Oxygen <=> Cylindrospermopsin + Succinate + CO2 (R12509, EC 1.14.11.70)
  7-Deoxycylindrospermopsin + 2-Oxoglutarate + Oxygen <=> 7-epi-Cylindrospermopsin + Succinate + CO2 (R12510, EC 1.14.11.70)
  Stachydrine + NADH + H+ + Oxygen <=> N-Methyl-L-proline + Formaldehyde + NAD+ + H2O (R12511, EC 1.14.13.247)
  Stachydrine + NADPH + H+ + Oxygen <=> N-Methyl-L-proline + Formaldehyde + NADP+ + H2O (R12512, EC 1.14.13.247)
  L-Phenylalanine + Tetrahydropteridine + Oxygen <=> L-Tyrosine + 4a-Hydroxy-5,6,7,8-tetrahydropteridine (R12540, EC 1.14.16.1)
  L-Tyrosine + Tetrahydropteridine + Oxygen <=> 3,4-Dihydroxy-L-phenylalanine + 4a-Hydroxy-5,6,7,8-tetrahydropteridine (R12541, EC 1.14.16.2)
  L-Tryptophan + Tetrahydropteridine + Oxygen <=> 5-Hydroxy-L-tryptophan + 4a-Hydroxy-5,6,7,8-tetrahydropteridine (R12542, EC 1.14.16.4)
  L-Phenylalanine + Tetrahydropteridine + Oxygen <=> 3-Hydroxy-L-phenylalanine + 4a-Hydroxy-5,6,7,8-tetrahydropteridine (R12543, EC 1.14.16.7)
  Uracil + Reduced FMN + Oxygen + NADH <=> Ureidoacrylate + H2O + FMN + NAD+ + H+ (R12544, EC 1.14.99.46)
  Thymine + Reduced FMN + Oxygen + NADH <=> Methylureidoacrylate + H2O + FMN + NAD+ + H+ (R12546, EC 1.14.99.46)
  Chenodeoxycholate + [Reduced NADPH---hemoprotein reductase] + Oxygen <=> Cholic acid + [Oxidized NADPH---hemoprotein reductase] + H2O (R12550, EC 1.14.14.139)
  (2R)-2-Hydroxy fatty acid + Oxygen <=> Fatty acid + H2O + CO2 (R12585, EC 1.14.18.12)
  1-Alkyl-sn-glycerol + Tetrahydropteridine + Oxygen <=> 1-Hydroxyalkyl-sn-glycerol + 4a-Hydroxy-5,6,7,8-tetrahydropteridine (R12593, EC 1.14.16.5)
  [(1R)-1-Hydroxy-2-(trimethylamino)ethyl]phosphonate + Oxygen <=> Betaine + Orthophosphate (R12614, EC 1.13.11.90)
  [2-(Trimethylamino)ethyl]phosphonate + 2-Oxoglutarate + Oxygen <=> [(1R)-1-Hydroxy-2-(trimethylamino)ethyl]phosphonate + Succinate + CO2 (R12615, EC 1.14.11.72)
  3,5,6-Trichloropyridin-2-ol + FADH2 + Oxygen <=> 3,6-Dichloropyridine-2,5-dione + Cl- + FAD + H2O (R12617, EC 1.14.14.172)
  3,6-Dichloropyridine-2,5-diol + FADH2 + Oxygen <=> 6-Chloro-3-hydroxypyridine-2,5-dione + Cl- + FAD + H2O (R12618, EC 1.14.14.172)
  6-Chloropyridine-2,3,5-triol + FADH2 + Oxygen <=> 3,6-Dihydroxypyridine-2,5-dione + Cl- + FAD + H2O (R12619, EC 1.14.14.172)
  Protein-L-arginine + 2-Oxoglutarate + Oxygen <=> [Protein]-(3R)-3-hydroxy-L-arginine + Succinate + CO2 (R12645, EC 1.14.11.73)
  L-Isoleucine + 2-Oxoglutarate + Oxygen <=> 3(1)-Hydroxy-L-isoleucine + Succinate + CO2 (R12650, EC 1.14.11.74)
  3(1)-Hydroxy-L-isoleucine + 2-Oxoglutarate + Oxygen <=> (4S)-31,4-Dihydroxy-L-isoleucine + Succinate + CO2 (R12651, EC 1.14.11.75)
  Abieta-8,11,13-triene + [Reduced NADPH---hemoprotein reductase] + Oxygen <=> Ferruginol + [Oxidized NADPH---hemoprotein reductase] + H2O (R12652, EC 1.14.14.175)
  2-Polyprenyl-6-methoxyphenol + Oxygen <=> 2-Methoxy-6-all-trans-polyprenyl-1,4-benzoquinol + H2O (R12658, EC 1.14.13.-)
  Tryptamine + [Reduced NADPH---hemoprotein reductase] + Oxygen <=> Serotonin + [Oxidized NADPH---hemoprotein reductase] + H2O (R12659, EC 1.14.14.186, 1.14.-.-)
  3-Sulfanylpropanoate + Oxygen <=> 3-Sulfinopropanoate (R12662, EC 1.13.11.91)
  L-Glutamate + 2-Oxoglutarate + Oxygen <=> (3R)-3-Hydroxy-L-glutamate + Succinate + CO2 (R12663, EC 1.14.11.76)
  N,N-Dimethyl-N'-phenylurea compound + Reduced ferredoxin + Oxygen + H+ <=> N-Methyl-N'-phenylurea compound + Oxidized ferredoxin + Formaldehyde + H2O (R12673, EC 1.14.15.38)
  alpha-N-Dichloroacetyl-p-aminophenylserinol + Reduced acceptor + 2 Oxygen <=> Chloramphenicol + Acceptor + 2 H2O (R12674, EC 1.14.99.67)
  4-Aminobenzoate + Reduced acceptor + 2 Oxygen <=> 4-Nitrobenzoate + Acceptor + 2 H2O (R12675, EC 1.14.99.68)
  2-Methylthio-N6-dimethylallyladenine in tRNA + Reduced acceptor + Oxygen <=> N6-[(2E)-4-Hydroxy-3-methylbut-2-en-1-yl]-2-(methylsulfanyl)adenine in tRNA + Acceptor + H2O (R12676, EC 1.14.99.69)
  3-Amino-5-[(4-hydroxyphenyl)methyl]-4,4-dimethylpyrrolidin-2-one + Oxygen + H2O <=> 5-[(4-Hydroxyphenyl)methyl]-4,4-dimethylpyrrolidine-2,3-dione + Ammonia + Hydrogen peroxide (R12684, EC 1.4.3.26)
  3-Amino-5-[(4-hydroxyphenyl)methyl]-4,4-dimethylpyrrolidin-2-one + Oxygen <=> 5-[(4-Hydroxyphenyl)methyl]-3-imino-4,4-dimethylpyrrolidin-2-one + Hydrogen peroxide (R12685, EC 1.4.3.26)
  Ultra-long-chain fatty acid + [Reduced NADPH---hemoprotein reductase] + Oxygen <=> Ultra-long-chain omega-hydroxy fatty acid + [Oxidized NADPH---hemoprotein reductase] + H2O (R12714, EC 1.14.14.177)
  Decanoyl-[acp] + 4 Reduced ferredoxin + 2 Oxygen + 4 H+ <=> Dec-9-ynoyl-[acyl-carrier protein] + 4 Reduced ferredoxin + 4 H2O (R12715, EC 1.14.19.78)
  Decanoyl-[acp] + 2 Reduced ferredoxin + Oxygen + 2 H+ <=> Dec-9-enoyl-[acyl-carrier protein] + 2 Oxidized ferredoxin + 2 H2O (R12716, EC 1.14.19.78)
  Dec-9-enoyl-[acyl-carrier protein] + 2 Reduced ferredoxin + Oxygen + 2 H+ <=> Dec-9-ynoyl-[acyl-carrier protein] + 2 Oxidized ferredoxin + 2 H2O (R12717, EC 1.14.19.78)
  Reduced FMN + Oxygen <=> FMN-N5-peroxide (R12756, EC 1.14.14.22, 1.14.99.46)
  Fatty acid + Oxygen <=> (2R)-2-Hydroperoxyfatty acid (R12771, EC 1.13.11.92)
  (9Z,12Z,15Z)-Octadecatrienoic acid + Oxygen <=> 2(R)-HPOT (R12775, EC 1.13.11.92)
  Alkyl sulfate + 2-Oxoglutarate + Oxygen <=> Aldehyde + Succinate + CO2 + Sulfate (R12778, EC 1.14.11.77)
  3-Epihydroxy-2'-deoxymugineic acid + 2-Oxoglutarate + Oxygen <=> 3-Epihydroxymugineic acid + Succinate + CO2 (R12826, EC 1.14.11.24)
  Agroclavine + NADPH + H+ + Oxygen <=> Elymoclavine + NADP+ + H2O (R12827, EC 1.14.13.-)
  Elymoclavine + 2 NADPH + 2 H+ + 2 Oxygen <=> Paspalic acid + 2 NADP+ + 3 H2O (R12828, EC 1.14.13.-)
  11-Oxocucurbitadienol + [Reduced NADPH---hemoprotein reductase] + Oxygen <=> 11-Carbonyl-20beta-hydroxycucurbitadienol + [Oxidized NADPH---hemoprotein reductase] + H2O (R12831, EC 1.14.14.-)
  11-Carbonyl-20beta-hydroxycucurbitadienol + [Reduced NADPH---hemoprotein reductase] + Oxygen <=> 11-Carbonyl-2beta,20beta-dihydroxycucurbitadienol + [Oxidized NADPH---hemoprotein reductase] + H2O (R12832, EC 1.14.14.-)
  Cucurbitadienol + [Reduced NADPH---hemoprotein reductase] + Oxygen <=> 19-Hydroxycucurbitadienol + [Oxidized NADPH---hemoprotein reductase] + H2O (R12833, EC 1.14.14.-)
  19-Hydroxycucurbitadienol + [Reduced NADPH---hemoprotein reductase] + Oxygen <=> 19,25-Dihydroxycucurbitadienol + [Oxidized NADPH---hemoprotein reductase] + H2O (R12834, EC 1.14.14.-)
  Cholesterol + [Reduced NADPH---hemoprotein reductase] + Oxygen <=> 22-Hydroxycholesterol + [Oxidized NADPH---hemoprotein reductase] + H2O (R12846, EC 1.14.14.-)
  22-Hydroxycholesterol + [Reduced NADPH---hemoprotein reductase] + Oxygen <=> 22,26-Dihydroxycholesterol + [Oxidized NADPH---hemoprotein reductase] + H2O (R12847, EC 1.14.14.-)
  22,26-Dihydroxycholesterol + 2-Oxoglutarate + Oxygen <=> 16alpha,22,26-Trihydroxycholesterol + Succinate + CO2 (R12848, EC 1.14.11.-)
  Xanthotoxin + [Reduced NADPH---hemoprotein reductase] + Oxygen <=> 5-Hydroxyxanthotoxin + [Oxidized NADPH---hemoprotein reductase] + H2O (R12858, EC 1.14.14.165)
  Xanthotoxin + NADPH + Oxygen + H+ <=> 5-Hydroxyxanthotoxin + NADP+ + H2O (R12877, EC 1.14.14.-)
  Scopoletin + NADPH + Oxygen + H+ <=> Fraxetin + NADP+ + H2O (R12878, EC 1.14.14.-)
  Esculetin + NADPH + Oxygen + H+ <=> 6,7,8-Trihydroxycoumarin + NADP+ + H2O (R12879, EC 1.14.14.-)
  L-Aspartate + 3 NADPH + 3 H+ + 3 Oxygen <=> (2S)-2-Nitrobutanedioate + 3 NADP+ + 4 H2O (R12907, EC 1.14.13.248)
  L-Aspartate + NADPH + H+ + Oxygen <=> N-Hydroxy-L-aspartate + NADP+ + H2O (R12908, EC 1.14.13.248)
  N-Hydroxy-L-aspartate + NADPH + H+ + Oxygen <=> N,N-Dihydroxy-L-aspartate + NADP+ + H2O (R12909, EC 1.14.13.248)
  (2S)-2-Nitrosobutanedioate + NADPH + H+ + Oxygen <=> (2S)-2-Nitrobutanedioate + NADP+ + H2O (R12911, EC 1.14.13.248)
  3-Amino-4-hydroxybenzoate + NADPH + H+ + Oxygen <=> 3-Amino-2,4-dihydroxybenzoate + NADP+ + H2O (R12912, EC 1.14.13.249)
  N(omega)-Methyl-L-arginine + 2 NADH + 2 H+ + 3 Oxygen <=> N(delta)-Hydroxy-N(omega)-methyl-N(omega)-nitroso-L-citrulline + 2 NAD+ + 3 H2O (R12921, EC 1.14.13.250)
  N(omega)-Methyl-L-arginine + NADH + H+ + Oxygen <=> N(delta)-Hydroxy-N(omega)-methyl-L-arginine + NAD+ + H2O (R12922, EC 1.14.13.250)
  N(delta)-Hydroxy-N(omega)-methyl-L-arginine + NADH + H+ + Oxygen <=> N(delta),N'(omega)-Dihydroxy-N(omega)-methyl-L-arginine + NAD+ + H2O (R12923, EC 1.14.13.250)
  N(delta),N'(omega)-Dihydroxy-N(omega)-methyl-L-arginine + Oxygen <=> N(delta)-Hydroxy-N(omega)-methyl-N(omega)-nitroso-L-citrulline + H2O (R12924, EC 1.14.13.250)
  4 Cu+ + 4 H+ + Oxygen <=> 4 Cu2+ + 2 H2O (R12925, EC 1.16.3.4)
  Littorine + [Reduced NADPH---hemoprotein reductase] + Oxygen <=> Hyoscyamine aldehyde + [Oxidized NADPH---hemoprotein reductase] + 2 H2O (R12954, EC 1.14.14.195)
  Hypotaurine + NADPH + H+ + Oxygen <=> Taurine + NADP+ + H2O (R12959, EC 1.8.1.-)
  6-Deoxoteasterone + [Reduced NADPH---hemoprotein reductase] + Oxygen <=> 3-Dehydro-6-deoxoteasterone + [Oxidized NADPH---hemoprotein reductase] + 2 H2O (R12965, EC 1.14.19.79)
  Benzylmalonyl-CoA + Oxygen <=> (E)-Cinnamoyl-CoA + CO2 + Hydrogen peroxide (R12966, EC 1.3.3.17)
  Sarcosine + Tetrahydrofolate + Oxygen <=> Glycine + 5,10-Methylenetetrahydrofolate + Hydrogen peroxide (R12967, EC 1.5.3.24)
  N-Acetyl-D-glucosamine + Oxygen <=> N-Acetyl-D-glucosamino-1,5-lactone + Hydrogen peroxide (R12973, EC 1.1.3.29)
  N-Acetyl-D-galactosamine + Oxygen + H2O <=> N-acetyl-D-galactosaminate + Hydrogen peroxide (R12975, EC 1.1.3.29)
  N-Acetyl-D-galactosamine + Oxygen <=> N-Acetyl-D-galactosamino-1,5-lactone + Hydrogen peroxide (R12976, EC 1.1.3.29)
  Adenine + H2O + Oxygen <=> 8-Hydroxyadenine + Hydrogen peroxide (R12989, EC 1.17.3.2)
  8-Hydroxyadenine + H2O + Oxygen <=> 2,8-Dihydroxyadenine + Hydrogen peroxide (R12990, EC 1.17.3.2)
  2-Oxoadipate + Oxygen <=> (R)-2-Hydroxyglutarate + CO2 (R13011, EC 1.13.11.93)
  (3R)-3-[(Carboxylmethyl)amino]fatty acid + 2-Oxoglutarate + Oxygen <=> (3R)-3-{[Carboxy(hydroxy)methyl]amino}fatty acid + Succinate + CO2 (R13012, EC 1.14.11.78)
  (3R)-3-{[Carboxy(hydroxy)methyl]amino}fatty acid + 2-Oxoglutarate + Oxygen <=> (3R)-3-Isocyanyl-fatty acid + Succinate + 2 CO2 + 2 H2O (R13013, EC 1.14.11.78)
  (3R)-3-[(Carboxylmethyl)amino]fatty acid + 2 2-Oxoglutarate + 2 Oxygen <=> (3R)-3-Isocyanyl-fatty acid + 2 Succinate + 3 CO2 + 2 H2O (R13014, EC 1.14.11.78)
  Protein histidine + 2-Oxoglutarate + Oxygen <=> [Protein]-(3S)-3-hydroxy-L-histidine + Succinate + CO2 (R13015, EC 1.14.11.79)
  Betaine + NADH + H+ + Oxygen <=> N,N-Dimethylglycine + NAD+ + Formaldehyde + H2O (R13016, EC 1.14.13.251)
  Sulfoquinovose + Reduced FMN + Oxygen <=> 6-Dehydro-D-glucose + FMN + Sulfite + H2O (R13017, EC 1.14.14.181)
  2alpha-Hydroxytaxusin + [Reduced NADPH---hemoprotein reductase] + Oxygen <=> 2alpha,7beta-Dihydroxytaxusin + [Oxidized NADPH---hemoprotein reductase] + H2O (R13018, EC 1.14.14.182)
  Taxusin + [Reduced NADPH---hemoprotein reductase] + Oxygen <=> 2alpha-Hydroxytaxusin + [Oxidized NADPH---hemoprotein reductase] + H2O (R13019, EC 1.14.14.183)
  7beta-Hydroxytaxusin + [Reduced NADPH---hemoprotein reductase] + Oxygen <=> 2alpha,7beta-Dihydroxytaxusin + [Oxidized NADPH---hemoprotein reductase] + H2O (R13020, EC 1.14.14.183)
  N-(1-Deoxy-D-fructos-1-yl)amine + Oxygen <=> 2-[(3S,4R,5R)-3,4,5,6-Tetrahydroxy-2-oxohexylidene]amine + Hydrogen peroxide (R13024, EC 1.5.3.25)
  N-(1-Deoxy-D-fructos-1-yl)amine + Oxygen + H2O <=> D-Glucosone + Amine + Hydrogen peroxide (R13026, EC 1.5.3.25)
  N-(1-Deoxy-D-fructos-1-yl)amine + Oxygen + H2O <=> (1-Deoxy-D-fructos-1-yl)amine + Aldehyde + Hydrogen peroxide (R13027, EC 1.5.3.26)
  L-Tyrosine + NADPH + Oxygen + H+ <=> 3,4-Dihydroxy-L-phenylalanine + NADP+ + H2O (R13031, EC 1.14.-.-)
  3,4-Dihydroxy-L-phenylalanine + NADPH + Oxygen + H+ <=> 2-Carboxy-2,3-dihydro-5,6-dihydroxyindole + NADP+ + 2 H2O (R13032, EC 1.14.-.-)
  Carminate + Oxygen <=> 3'-Dehydrocarminate + Hydrogen peroxide (R13033, EC 1.1.3.50)
  alpha-Linolenoyl-[glycerolipid] + 2 Ferrocytochrome b5 + Oxygen + 2 H+ <=> Stearidonoyl-[glycerolipid] + 2 Ferricytochrome b5 + 2 H2O (R13058, EC 1.14.19.47)
  Linoleoyl-[glycerolipid] + 2 Ferrocytochrome b5 + Oxygen + 2 H+ <=> gamma-Linolenoyl-[glycerolipid] + 2 Ferricytochrome b5 + 2 H2O (R13059, EC 1.14.19.47)
  (-)-Camphor + Reduced putidaredoxin + Oxygen <=> (-)-3-exo-Hydroxycamphor + Oxidized putidaredoxin + H2O (R13092, EC 1.14.15.1)
  5-Hydroxymethylcytosine in DNA + 2-Oxoglutarate + Oxygen <=> 5-Formylcytosine in DNA + Succinate + CO2 + H2O (R13108, EC 1.14.11.80)
  5-Formylcytosine in DNA + 2-Oxoglutarate + Oxygen <=> 5-Carboxycytosine in DNA + Succinate + CO2 (R13109, EC 1.14.11.80)
  Cyclopeptine + 2-Oxoglutarate + Oxygen <=> Dehydrocyclopeptine + Succinate + CO2 + H2O (R13110, EC 1.14.11.81)
  Dehydrocyclopeptine + 2-Oxoglutarate + Oxygen <=> (-)-Cyclopenine + Succinate + CO2 (R13111, EC 1.14.11.81)
  (+)-exo-beta-Bergamotene + 2 [Reduced NADPH---hemoprotein reductase] + 3 Oxygen <=> 5-Dehydro-6-demethoxyfumagillol + 2 [Oxidized NADPH---hemoprotein reductase] + 3 H2O (R13117, EC 1.14.14.184)
  (+)-exo-beta-Bergamotene + [Reduced NADPH---hemoprotein reductase] + Oxygen <=> (5R)-Hydroxy-(+)-exo-beta-bergamotene + [Oxidized NADPH---hemoprotein reductase] + H2O (R13118, EC 1.14.14.184)
  (5R)-Hydroxy-(+)-exo-beta-bergamotene + Oxygen <=> (3S)-3-[2-Methyl-3-(3-methylbut-2-en-1-yl)oxiran-2-yl]-4-methylidenecyclohexan-1-one + H2O (R13119, EC 1.14.14.184)
  (3S)-3-[2-Methyl-3-(3-methylbut-2-en-1-yl)oxiran-2-yl]-4-methylidenecyclohexan-1-one + [Reduced NADPH---hemoprotein reductase] + Oxygen <=> 5-Dehydro-6-demethoxyfumagillol + [Oxidized NADPH---hemoprotein reductase] + H2O (R13120, EC 1.14.14.184)
  5-Dehydro-6-demethoxyfumagillol + 2-Oxoglutarate + Oxygen <=> 5-Dehydro-6-demethoxy-6-hydroxyfumagillol + Succinate + CO2 (R13122, EC 1.14.11.82)
  sym-Homospermidine + Oxygen + H+ <=> N-(4-Aminobutylpyrrolinium) ion + Hydrogen peroxide + Ammonia (R13138, EC 1.4.3.27)
  N-(4-Aminobutylpyrrolinium) ion + Oxygen + H2O <=> N-(4-Oxobutylpyrrolinium) ion + Ammonia + Hydrogen peroxide (R13139, EC 1.4.3.27)
  sym-Homospermidine + 2 Oxygen + H2O <=> 1-Formylpyrrolizidine + 2 Hydrogen peroxide + 2 Ammonia (R13141, EC 1.4.3.27)
  2,4,6-Trichlorophenol + FADH2 + Oxygen <=> 2-Chloro-6-hydroxy-1,4-benzoquinone + 2 Cl- + FAD (R13143, EC 1.14.14.173)
  6 CO2 + 6 H2O <=> alpha-D-Glucose + 6 Oxygen (R13204)
  5alpha-Pregnane-3,20-dione + [Reduced NADPH---hemoprotein reductase] + Oxygen <=> 5alpha-Pregnan-17alpha-ol-3,20-dione + [Oxidized NADPH---hemoprotein reductase] + H2O (R13212, EC 1.14.14.19)
  Allopregnanolone + [Reduced NADPH---hemoprotein reductase] + Oxygen <=> 5alpha-Pregnane-3alpha,17alpha-diol-20-one + [Oxidized NADPH---hemoprotein reductase] + H2O (R13213, EC 1.14.14.19)
  5alpha-Pregnane-3alpha,17alpha-diol-20-one + [Reduced NADPH---hemoprotein reductase] + Oxygen <=> Androsterone + Acetate + [Oxidized NADPH---hemoprotein reductase] + H2O (R13218, EC 1.14.14.32)
  2 Hydroquinone + Oxygen + 8 H+ <=> 2 Quinone + 2 H2O + 8 H+ (R13247, EC 7.1.1.3)
  4 Fe2+ + Oxygen + 6 H2O <=> 4 Iron(III) oxide-hydroxide + 8 H+ (R13250, EC 1.16.3.2)
  2 Fe2+ + Oxygen + 4 H2O <=> 2 Iron(III) oxide-hydroxide + 4 H+ + Hydrogen peroxide (R13251, EC 1.16.3.2)
  4-Oxocyclohexanecarboxylate + Oxygen <=> 4-Oxocyclohex-2-ene-1-carboxylate + Hydrogen peroxide (R13285, EC 1.17.3.5)
  Putrescine + NADPH + H+ + Oxygen <=> N-Hydroxyputrescine + NADP+ + H2O (R13286, EC 1.14.13.252)
  5,20-Epoxytax-11-en-4alpha-ol + [Reduced NADPH---hemoprotein reductase] + Oxygen <=> 5,20-Epoxytax-11-ene-4alpha,9alpha-diol + [Oxidized NADPH---hemoprotein reductase] + H2O (R13290, EC 1.14.14.185)
  Cyclohexane-1-carboxylate + 2 Reduced ferredoxin + Oxygen + 2 H+ <=> trans-4-Hydroxycyclohexanecarboxylate + 2 Oxidized ferredoxin + H2O (R13327, EC 1.14.15.40)
  Norfluorocurarine + [Reduced NADPH---hemoprotein reductase] + Oxygen <=> 18-Hydroxynorfluorocurarine + [Oxidized NADPH---hemoprotein reductase] + H2O (R13332, EC 1.14.14.188)
  Strychnine + [Reduced NADPH---hemoprotein reductase] + Oxygen <=> 10-Hydroxystrychnine + [Oxidized NADPH---hemoprotein reductase] + H2O (R13338, EC 1.14.14.189)
  beta-Colubrine + [Reduced NADPH---hemoprotein reductase] + Oxygen <=> 11-Demethylbrucine + [Oxidized NADPH---hemoprotein reductase] + H2O (R13340, EC 1.14.14.190)
  (19E)-Geissoschizine + Oxygen + [Reduced NADPH---hemoprotein reductase] + H+ <=> 3,17-Didehydrostemmadenine + [Oxidized NADPH---hemoprotein reductase] + 2 H2O (R13342, EC 1.14.19.80)
  Stemmadenine acetate + Oxygen <=> Precondylocarpine acetate + Hydrogen peroxide (R13344, EC 1.21.3.11)
  2 3-Amino-1,5-dihydropyridine-2,6-dione + Oxygen <=> Indigoidine + 2 H2O (R13354, EC 4.3.3.9)
  2 ATP + 2 L-Glutamine + Oxygen + 2 FMN <=> 2 AMP + 2 Diphosphate + Indigoidine + 2 H2O + 2 Reduced FMN (R13355, EC 4.3.3.9)
  (19E)-Geissoschizine + [Reduced NADPH---hemoprotein reductase] + Oxygen <=> Rhazimal + [Oxidized NADPH---hemoprotein reductase] + 2 H2O (R13378, EC 1.14.14.187)
  4-Vinylguaiacol + Oxygen <=> 4-Hydroxy-3-methoxy-benzaldehyde + Formaldehyde (R13379, EC 1.13.11.94)
  4-Hydroxystyrene + Oxygen <=> 4-Hydroxybenzaldehyde + Formaldehyde (R13380, EC 1.13.11.94)
  (19E)-Geissoschizine + Oxygen + [Reduced NADPH---hemoprotein reductase] <=> Akuammicine + Formate + [Oxidized NADPH---hemoprotein reductase] + H2O (R13381, EC 1.14.19.80)
  N-Monomethyl-2-aminoethylphosphonate + Oxygen + H2O <=> Phosphonoacetaldehyde + Methylamine + Hydrogen peroxide (R13384, EC 1.5.3.27)
  2-Aminoethylphosphonate + Oxygen + H2O <=> Phosphonoacetaldehyde + Ammonia + Hydrogen peroxide (R13389, EC 1.5.3.27)
  L-Cysteine + 2 Oxygen <=> 2-Oxoethane-1-sulfonamide + CO2 + H2O (R13404, EC 1.13.11.95)
  L-Cysteine + Oxygen <=> (Z)-(2-Aminovinyl)sulfanolate + CO2 + H2O (R13405, EC 1.13.11.95)
  (Z)-(2-Aminovinyl)sulfanolate + Oxygen <=> (Z)-2-Aminoethene-1-sulfonate (R13406, EC 1.13.11.95)
  2-Polyprenyl-3-methyl-6-methoxy-1,4-benzoquinone + NADH + Oxygen <=> 2-Polyprenyl-3-methyl-5-hydroxy-6-methoxy-1,4-benzoquinone + NAD+ + H2O (R13408, EC 1.14.13.253)
  L-Tryptophan + Nitric oxide + Oxygen + Reduced ferredoxin + H+ <=> 4-Nitro-L-tryptophan + H2O + Oxidized ferredoxin (R13417, EC 1.14.15.41)
  Met-Arg-Tyr-Leu-His + Nitric oxide + Oxygen + Reduced ferredoxin + H+ <=> Met-Arg-(3-NO2)-Tyr-Leu-His + H2O + Oxidized ferredoxin (R13422, EC 1.14.15.42)
  Nocardicin C + 2 Reduced ferredoxin + Oxygen + 2 H+ <=> 2'-N-Hydroxynocardicin C + 2 Oxidized ferredoxin + H2O (R13423, EC 1.14.15.43)
  2'-N-Hydroxynocardicin C + 2 Reduced ferredoxin + Oxygen + 2 H+ <=> 2'-N,N-Dihydroxynocardicin C + 2 Oxidized ferredoxin + H2O (R13424, EC 1.14.15.43)
  2-Polyprenyl-6-methoxyphenol + 2 Reduced [2Fe-2S] ferredoxin + Oxygen + 2 H+ <=> 2-Methoxy-6-all-trans-polyprenyl-1,4-benzoquinol + 2 Oxidized [2Fe-2S] ferredoxin + H2O (R13426, EC 1.14.15.46)
  5,20-Epoxytax-11-ene-4alpha,9alpha-diol + 2-Oxoglutarate + Oxygen <=> 4-Hydroxy-4alpha,5beta-5,20-epoxytax-11-en-9-one + Succinate + CO2 + H2O (R13443, EC 1.14.20.16)
  21-Deoxycortisol + [Reduced NADPH---hemoprotein reductase] + Oxygen <=> 11beta-Hydroxyandrost-4-ene-3,17-dione + Acetate + [Oxidized NADPH---hemoprotein reductase] + H2O (R13460, EC 1.14.14.32)
  Taxa-4(20),11(12)-dien-5alpha-yl acetate + [Reduced NADPH---hemoprotein reductase] + Oxygen <=> 5,20-Epoxytaxa-11-en-4alpha-yl acetate + [Oxidized NADPH---hemoprotein reductase] + H2O (R13493, EC 1.14.14.191)
  10-Deacetyl-1-deoxybaccatin III + [Reduced NADPH---hemoprotein reductase] + Oxygen <=> 10-Deacetylbaccatin III + [Oxidized NADPH---hemoprotein reductase] + H2O (R13494, EC 1.14.14.192)
  (S)-4-(1-Methylpyrrolidin-2-yl)-3-oxobutanoate + [Reduced NADPH---hemoprotein reductase] + Oxygen <=> Ecgonone + [Oxidized NADPH---hemoprotein reductase] + 2 H2O (R13495, EC 1.14.14.194)
  Littorine + [Reduced NADPH---hemoprotein reductase] + Oxygen <=> 3-Hydroxylittorine + [Oxidized NADPH---hemoprotein reductase] + H2O (R13503, EC 1.14.14.195)
  para-Substituted 2-methoxyphenol + Oxygen <=> meta-Substituted 3-methoxy-1,2-benzoquinone + H2O (R13519, EC 1.14.18.13)
  2 para-Substituted 2,6-dimethoxyphenol + Oxygen <=> 2 meta-Substituted 3-methoxy-1,2-benzoquinone + 2 Methanol (R13521, EC 1.14.18.13)
  2 meta-Substituted 3-methoxybenzene-1,2-diol + Oxygen <=> 2 meta-Substituted 3-methoxy-1,2-benzoquinone + 2 H2O (R13522, EC 1.14.18.13)
  4-(1-Methyl-2-pyrrolidinyl)-3-oxobutanoate + [Reduced NADPH---hemoprotein reductase] + Oxygen <=> Ecgonone + [Oxidized NADPH---hemoprotein reductase] + 2 H2O (R13546, EC 1.14.14.194)
  5,20-Epoxytaxa-11-en-4alpha-yl acetate + [Reduced NADPH---hemoprotein reductase] + Oxygen <=> 5,20-Epoxy-9alpha-hydroxytaxa-11-en-4alpha-yl acetate + [Oxidized NADPH---hemoprotein reductase] + H2O (R13550, EC 1.14.14.185)
  5,20-Epoxy-9alpha-hydroxytaxa-11-en-4alpha-yl acetate + 2-Oxoglutarate + Oxygen <=> 5,20-Epoxy-9-oxotaxa-11-en-4alpha-yl acetate + Succinate + CO2 + H2O (R13551, EC 1.14.20.16)
  8-Dehydroxythienamycin + 2-Oxoglutarate + Oxygen <=> Thienamycin + Succinate + CO2 (R13553, EC 1.14.20.-)
  (11R)-Methyl carlactonoate + 2-Oxoglutarate + Oxygen <=> (11R)-Hydroxymethyl carlactonoate + Succinate + CO2 (R13562, EC 1.14.11.-)
  6-Sulfo-alpha-D-quinovose + Reduced FMN + Oxygen <=> 6-Dehydro-D-glucose + FMN + Sulfite + H2O (R13569, EC 1.14.14.181)
  6-Sulfo-beta-D-quinovose + Reduced FMN + Oxygen <=> 6-Dehydro-D-glucose + FMN + Sulfite + H2O (R13570, EC 1.14.14.181)

Pathways:
  Oxidative phosphorylation (map00190)
  Photosynthesis (map00195)
  Glyoxylate and dicarboxylate metabolism (map00630)
  Nitrogen metabolism (map00910)
  Metabolic pathways (map01100)
  Biosynthesis of secondary metabolites (map01110)
  Two-component system (map02020)
  Quorum sensing (map02024)
  HIF-1 signaling pathway (map04066)
  Thyroid hormone synthesis (map04918)
  Parkinson disease (map05012)
  Chemical carcinogenesis - reactive oxygen species (map05208)
  Renal cell carcinoma (map05211)

Modules:
  Cytochrome bd ubiquinol oxidase (M00153)
  Cytochrome c oxidase (M00154)
  Cytochrome c oxidase, prokaryotes (M00155)
  Cytochrome c oxidase, cbb3-type (M00156)
  Photosystem II (M00161)
  Cytochrome aa3-600 menaquinol oxidase (M00416)
  Cytochrome o ubiquinol oxidase (M00417)
  Photorespiration (M00532)

Networks:
  Antioxidant system (cancer) (nt06253)

Comment:
  Same as: D00003

Cross-references:
  CAS: 7782-44-7
  PubChem: 3309
  ChEBI: 15379 25805
  PDB-CCD: OXY[PDBj]
  J-GLOBAL: J44.420K
